PI3K/Akt signal pathway, p53 signal pathway, and mTOR signal pathway in NPC
Advances in targeted therapy mainly based on signal pathways for nasopharyngeal carcinoma. Yuanbo Kang, et al. Signal Transduct Target Ther. 2020;5:245. PMC7582884, Fig. 1

PI3K/Akt signal pathway, p53 signal pathway, and mTOR signal pathway in NPC. LMP1 latent membrane protein 1, LMP2A latent membrane protein 2A, PIP2 phosphatidylinositol 4,5-bisphosphate, PIP3 phosphatidylinositol 3,4,5-trisphosphate, PTEN phosphatase, and tensin homolog, PI3K phosphoinositide 3-kinase, DNMT1 DNA methyltransferase 1, SREBP1 sterol regulatory element-binding protein 1, VM vasculogenic mimicry, NaBu sodium butyrate, MK2 mitogen-activated protein kinase-activated protein kinase 2, CCND1 cyclin D1, MYH9 myosin heavy chain 9, ITGB3 integrin β3, MDK midkine, FGF2 fibroblast growth factor 2, COL1A1 collagen type I alpha 1, RBM3 RNA-binding motif protein 3, PNUTS phosphatase 1 nuclear-targeting subunit, CDKN3 cyclin-dependent kinase inhibitor 3, SQSTM1 Sequestosome-1, LZTS2 leucine zipper tumor suppressor 2, UBQLN1 ubiquilin1, SMG1 suppressor of morphogenesis in genitalia 1, MDM2 murine double minute 2, COX-2 cycloxygenase-2, Bmi-1 B-cell-specific Moloney murine leukemia virus insertion site 1, EMT epithelial–mesenchymal transformation. Among them, LMP1, mTOR, PI3K, HIF-1α, miR-92a, Annexin A1, CDKN3, OCT4, c-Src, and COX-2 can be used as prognostic markers of NPC. The preclinical studies of NPC show that HIF-1α, COX-2 has a good research value in targeted therapy. EGFR inhibitor, VEGF inhibitor, VEGFR inhibitor, and Akt inhibitor show positive effects and have less and tolerable adverse reactions in phase II clinical trials of NPC

Text mining of the figure suggests these Homo sapiens genes: EGF, EGFR, MDM2, CDKN3, DNMT1, MIR125A, LZTS2, PTEN, UBQLN1, FOXO1, MYH9, FGF2, MDK, SQSTM1, MIR29A, COL1A1, MIR374A, RBM3, CCND1, MIR1275, MTOR, FAM225A, SMG1
